A lipid-related gene of Macaca mulatta (LIPID MAPS Proteome Database).

KEGG pathways: Gap junction; Neuroactive ligand-receptor interaction; PI3K-Akt signaling pathway; Rap1 signaling pathway
GO function: lysophosphatidic acid receptor activity (IEA)
GO component: integral component of membrane (IEA)
Domains: G protein-coupled receptor, rhodopsin-like; GPCR, rhodopsin-like, 7TM; Lysophosphatidic acid receptor; Lysophosphatidic acid receptor EDG-2

Together, these records describe LPAR1, lysophosphatidic acid receptor 1 (Macaca mulatta).